Pathway figure: Resistance Mutations to BTK Inhibitors Originate From the NFKB but Not From the PI3K-RAS-MAPK Arm of the B Cell Receptor Signaling Pathway
Paper: Resistance Mutations to BTK Inhibitors Originate From the NF-κB but Not From the PI3K-RAS-MAPK Arm of the B Cell Receptor Signaling Pathway. C. I. Edvard Smith, et al. Front Immunol. 2021;12:689472. PMC8222783, F3
Text mining of the figure suggests these Homo sapiens genes: FYN, BCL10, SYK, CARD11, BCR, CD79B, CD79A, LYN, BLK, MALT1, TLR9, BLNK, PLCG2, MYD88, BTK, IRAK4, TRAF6, ITPKB, CD19, NRAS, KRAS, BRAF, GNB1, MTOR

Caption: The B cell receptor (BCR) signaling pathway and acquired, primary, driver Gain-of-Function (GoF) mutations found in CLL and other BTKi-sensitive malignancies . CD79A and B GoF, found in WM and ABC-type DLBCL, and very rare in CLL, are labeled with yellow contour. Signaling proteins marked with indicate those affected by primary GoF mutations in adult T cell leukemia as reported (). The MYD88 L265P GoF mutation in 95% of WM patients, and also in ABC-type DLBCL, and in some CLL patients induces an activated endolysosome containing TLR9 and the BCR.
